Organism: Homo sapiens
Source: PhosphoSitePlus regulatory sites

Modified sites with a known effect (4):
- K168 ubiquitylation: PTTAALEkEHEAITK | process: cell motility, inhibited; transcription, altered | note: inhibits migration and invasion of CRC cells | PMID 36849520
- K175 ubiquitylation: KEHEAITkVKYVDKI | process: cell motility, inhibited; transcription, altered | note: inhibits migration and invasion of CRC cells | PMID 36849520
- K274 acetylation: AKLFLDHkTLYFDVE | domain MOZ_SAS | function: protein stabilization; molecular association, regulation; acetylation; protein conformation; enzymatic activity, induced | process: transcription, inhibited | other binding: DNA (disrupted) | note: inhibits H4 acetylation | PMID 21502975; 22020126; 27382063
- T392 phosphorylation: LSQMTSItQNDIIST | domain MOZ_SAS | function: molecular association, regulation; intracellular localization | process: DNA repair, induced; apoptosis, inhibited | protein binding: 53BP1 (disrupted) | note: DNA DSB repair by HR pathway, enhanced chromatin retention of MOF | PMID 24953651

Protein: KAT8 (lysine acetyltransferase 8)
Protein type: ACETYLTRANSFERASE; Acetyltransferase; EC 2.3.1.48
UniProt: Q9H7Z6
